RHEA:31443: D-sedoheptulose 7-phosphate + ATP = D-sedoheptulose 1,7-bisphosphate + ADP + H(+)

Left side:
- D-sedoheptulose 7-phosphate [sedoheptulose 7-phosphate(2−)]: CHEBI:57483; formula C7H13O10P, charge -2; SMILES O=C(CO)[C@@H](O)[C@H](O)[C@H](O)[C@H](O)COP(=O)([O-])[O-]
- ATP [ATP(4−)]: CHEBI:30616; formula C10H12N5O13P3, charge -4; SMILES Nc1ncnc2c1ncn2[C@@H]1O[C@H](COP(=O)([O-])OP(=O)([O-])OP(=O)([O-])[O-])[C@@H](O)[C@H]1O
Right side:
- D-sedoheptulose 1,7-bisphosphate [sedoheptulose 1,7-bisphosphate(4−)]: CHEBI:58335; formula C7H12O13P2, charge -4; SMILES O=C(COP(=O)([O-])[O-])[C@@H](O)[C@H](O)[C@H](O)[C@H](O)COP(=O)([O-])[O-]
- ADP [ADP(3−)]: CHEBI:456216; formula C10H12N5O10P2, charge -3; SMILES Nc1ncnc2c1ncn2[C@@H]1O[C@H](COP(=O)([O-])OP(=O)([O-])[O-])[C@@H](O)[C@H]1O
- H(+) [hydron]: CHEBI:15378; formula H, charge 1; SMILES [H+]
Reaction SMILES (left to right): O=C(CO)[C@@H](O)[C@H](O)[C@H](O)[C@H](O)COP(=O)([O-])[O-].NC1=NC=NC2=C1N=CN2[C@@H]1O[C@H](COP(=O)([O-])OP(=O)([O-])OP(=O)([O-])[O-])[C@@H](O)[C@H]1O>>O=C(COP(=O)([O-])[O-])[C@@H](O)[C@H](O)[C@H](O)[C@H](O)COP(=O)([O-])[O-].NC1=NC=NC2=C1N=CN2[C@@H]1O[C@H](COP(=O)([O-])OP(=O)([O-])[O-])[C@@H](O)[C@H]1O.[H+]
Status: approved, chemically balanced.
Cross-references: EcoCyc RXN0-6541; MetaCyc RXN0-6541; KEGG R01843

Enzymes curated in Swiss-Prot (1 proteins, 1 organisms):
- Escherichia coli (strain K12): pfkA, ATP-dependent 6-phosphofructokinase isozyme 1 (P0A796; physiological direction left-to-right; experimental; PMID:19756045)

Literature: PMID:19756045
